Pathway figure: p38A blocks brown adipose tissue thermogenesis through p38D inhibition
Paper: p38α blocks brown adipose tissue thermogenesis through p38δ inhibition. Nuria Matesanz, et al. PLoS Biol. 2018 Jul;16(7):e2004455. PMC6051667, F8
Candidate Homo sapiens genes, from OCR of the figure and alias matching: MAPK14, UCP1, BAAT

Caption: Graphical abstract summarising the role of p38 isoforms in adipose tissue. In eWAT, p38α activates browning through the phosphorylation of Creb and ATF2 increasing UCP1 expression. In iWAT and BAT, p38α activation inhibits p38γ and p38δ and in consequence reduces browning and BAT activation, respectively, by down-regulation of UCP1. ATF2, activating transcription factor 2; BAT, brown adipose tissue; Creb, cAMP response element-binding; eWAT, epididymal fat; iWAT, inguinal fat; UCP1, uncoupling protein 1.
